Pathway figure: Schematic view of pathways regulating IL-1A expression in hRPE cells
Paper: Expression and Regulation of Alarmin Cytokine IL-1α in Human Retinal Pigment Epithelial Cells. Zong-Mei Bian, et al. Exp Eye Res. 2018 Jul;172:10-20. PMC6076434, F8
Text mining of the figure suggests these Homo sapiens genes: TLR4, TLR2, MYD88, TIRAP, IRF3, IRF7, IL1B
Text mining of the figure suggests these Mus musculus genes: Tlr2, Myd88, Tirap, Ifna, Irf3, Irf7

Caption: A schematic view of pathways regulating IL-1α expression in hRPE cells. LPS induced IL-1α expression is mediated by two signal pathways: the TLR4 receptor pathway and the non-canonical inflammasome pathway. After stimulation with LPS, TLR4 binds the sorting adaptor TIRAP, forming an early-acting TIRAP/MyD88 complex, which activates NF-kB, leading to IL-1α expression. An alternative pathway, also involving TIRAP/MyD88, appears to mediate pro-IL-1α expression through TRL2 binding by its agonist, PAM3CSK4. However, the pro-inflammatory response by LPS is subject to negative regulation by PI3K, which stimulates dissociation and degradation of TIRAP and triggers a late-acting anti-inflammatory phase (dotted line), in which TLR4 recruits the TRIF/TRAM complex and induces endosomal-internalization. In this process, LPS may also to be internalized. The intracellular [LPS]in, as with ER-stress and IFNs, mediates non-canonical activation of the inflammasome leading to production of IL-1α. The roles of calcium-dependent calpain in IL-1α production may be due to its stimulation of IκBα degradation, which promotes pro-IL-1α maturation. The inflammasome-mediated release of IL-1β further induces IL-1α expression via an autocrine mechanism. The numbers represent corresponding references: 1 (; ); 2 (); 3 (); 4 (); 5 (); 6 (); 7 (); 8 ().
